Tetramisole
Ovis aries, Comparative Toxicogenomics Database, MeSH D013773

Effects on cell and tissue processes:
- Tetramisole results in decreased carbonate dehydratase activity, in Blood (PMID 28960668)
